nonaprenyl diphosphate biosynthesis I (MetaCyc pathway)

1 reaction in ModelSEED biochemistry, ordered through shared intermediates.

1. 7 Isopentenyldiphosphate + Geranyldiphosphate => 7 PPi + Solanesyl diphosphate
  geranyl-diphosphate:isopentenyl-diphosphate transtransferase (adding 7 isopentenyl units), rxn16110; EC 2.5.1.84

Classes: Plastoquinol Biosynthesis; Demethylmenaquinol Biosynthesis; Polyprenyl Biosynthesis; Menaquinol Biosynthesis; Quinol and Quinone Biosynthesis; Cofactor, Prosthetic Group, Electron Carrier, and Vitamin Biosynthesis

Contained in: superpathway of plastoquinol biosynthesis; superpathway of demethylmenaquinol-9 biosynthesis; superpathway of menaquinol-9 biosynthesis